Compound: Pyrethrin
KEGG compound C14941
Also called: Pyrethrum

Classification
* Anatomical Therapeutic Chemical (ATC) classification > P ANTIPARASITIC PRODUCTS, INSECTICIDES AND REPELLENTS > P03 ECTOPARASITICIDES, INCL. SCABICIDES, INSECTICIDES AND REPELLENTS > P03A ECTOPARASITICIDES, INCL. SCABICIDES > P03AC Pyrethrines, incl. synthetic compounds > P03AC01 Pyrethrum

Comment
* Generic compound in reaction hierarchy
* Pyrethrin I
* Pyrethrin II
* Cinerin I
* Cinerin II
* ATC code: P03AC01
* Drug group: DG01028

Cross-references
* CAS: 8003-34-7
* PubChem: 17395939
* ChEBI: 39098
* NIKKAJI: J5.336H
